Reaction: UDP + 1-16:0-2-18:2-digalactosyldiacylglycerol = UDP-alpha-D-galactose + 1-(9Z-octadecenoyl)-2-hexadecanoyl-3-beta-D-galactosyl-sn-glycerol
Not balanced or not checked.

The same reaction in each source database:
- ModelSEED: UDP-galactose + 1-(9Z-octadecenoyl)-2-hexadecanoyl-3-O-beta-D-galactosyl-sn-glycerol = UDP + 2 H+ + 1-16:0-2-18:2-digalactosyldiacylglycerol

Names: Digalactosyldiacylglycerol synthase; RXN-1225.c.chlamyexp.CPD-2187_CPD-8163; digalactosyldiacylglycerol synthase
EC numbers: 2.4.1.241 (digalactosyldiacylglycerol synthase)
Source identifiers: ModelSEED rxn38914
MetaNetX MNXR182604
